HERC2P7 (Homo sapiens): relations recorded in Comparative Toxicogenomics Database

HERC2P7 is affected by 17beta-estradiol [PMID 31614463]; N,N-diethyl-m-toluamide [PMID 28991164]; fipronil [PMID 28991164]; sunitinib [PMID 31533062].